CD38 (CD38 molecule)
Signalling relations curated in SPIKE. Organism: Homo sapiens.

- Interacts with: FCGR3A (IP) [PMID 16189514]; LCK (IP) [PMID 16189514]; CD4 (IP) [PMID 16189514]